Pathway figure: BIOLOGY OF VASCULAR MALFORMATIONS OF THE BRAIN
Paper: BIOLOGY OF VASCULAR MALFORMATIONS OF THE BRAIN. Gabrielle G. Leblanc, et al. Stroke. ;40(12):e694-e702. PMC2810509, Figure 2
Automatic matches of the figure's words to Homo sapiens gene names (unchecked): CDH5, CCM2, ITGB1, RHO

Caption: CCM proteins form a molecular complex which interacts closely with cytoskeletal proteins and modulates inter-endothelial cell junctions. Mutations in one copy of a CCM gene may predispose to vascular permeability, which in turn may result in vascular leakage and vulnerability to form dysmorphic vessels. Somatic mutations in the same genetic pathway, immune responses, or altered capillary permeability after radiation injury all might act as “second hits” favoring CCM genesis or maintenance. Abbreviations: β-cat, β-catenin; CCM, cerebral cavernous malformation; ICAP-1, integrin cytoplasmic domain- associated protein-1; ITGβ1, integrin β1; JNK, JUN NH2-terminal kinase; MEKK3, mitogen-activated protein kinase kinase kinase 3; RAP-1, Ras-proximate-1.
